CSK-HSP90AA1-HSPA8 complex
Homo sapiens, CORUM

The complex HSPA8/Hsp90/CSK2alpha is involved in diabetes-related platelet hyperreactivity. The role of the HSPA8/Hsp90/CSK2alpha complex may become a molecular target for the development of future preventive and therapeutic strategies for platelet dysfunction associated with diabetes and its complications (PMID:33887528).

Synonyms: HSPA8-Hsp90-CSK2alpha complex
Functions: negative regulation of platelet aggregation
Disease: Diabetes mellitus, type II (PMID:33887528).
Cell line: plateles
Purification: coimmunoprecipitation; mass spectrometry studies of complexes
Reference: PMID 33887528

Subunits (3):
- CSK (C-terminal Src kinase): Tyrosine-protein kinase CSK
- HSPA8 (heat shock protein family A (Hsp70) member 8): Heat shock cognate 71 kDa protein
- HSP90AA1 (heat shock protein 90 alpha family class A member 1): Heat shock protein HSP 90-alpha
